Equation: UDP-alpha-D-galactose = UDP-alpha-D-galactofuranose
Left side:
- UDP-alpha-D-galactose [UDP-α-D-galactose(2−)]: CHEBI:66914; formula C15H22N2O17P2, charge -2; SMILES O=c1ccn([C@@H]2O[C@H](COP(=O)([O-])OP(=O)([O-])O[C@H]3O[C@H](CO)[C@H](O)[C@H](O)[C@H]3O)[C@@H](O)[C@H]2O)c(=O)[nH]1
Right side:
- UDP-alpha-D-galactofuranose [UDP-α-D-galactofuranose(2−)]: CHEBI:66915; formula C15H22N2O17P2, charge -2; SMILES O=c1ccn([C@@H]2O[C@H](COP(=O)([O-])OP(=O)([O-])O[C@H]3O[C@@H]([C@H](O)CO)[C@H](O)[C@H]3O)[C@@H](O)[C@H]2O)c(=O)[nH]1
Reaction SMILES (left to right): O=C1C=CN([C@@H]2O[C@H](COP(=O)([O-])OP(=O)([O-])O[C@H]3O[C@H](CO)[C@H](O)[C@H](O)[C@H]3O)[C@@H](O)[C@H]2O)C(=O)N1>>[H][C@@]1([C@H](O)CO)O[C@H](OP(=O)([O-])OP(=O)([O-])OC[C@H]2O[C@@H](N3C=CC(=O)NC3=O)[C@H](O)[C@@H]2O)[C@H](O)[C@H]1O
Status: approved, chemically balanced.

Enzymes curated in Swiss-Prot (8 proteins, 7 organisms):
- Aspergillus fumigatus (Neosartorya fumigata): glfA (Q4W1X2; experimental; PMID:16207086, PMID:22334662, PMID:23036087, PMID:25412209, PMID:26836146)
- Escherichia coli (strain K12): glf (P37747; experimental; PMID:8576037)
- Klebsiella pneumoniae: rfbD (Q48481); rfbD (Q48485; experimental; PMID:9020123)
- Mycobacterium tuberculosis (strain ATCC 25618 / H37Rv): glf (P9WIQ1; experimental; PMID:9692181)
- Mycobacterium tuberculosis (strain CDC 1551 / Oshkosh): glf (P9WIQ0)
- Mycoplasmoides genitalium (strain ATCC 33530 / DSM 19775 / NCTC 10195 / G37) (Mycoplasma genitalium): glf (Q49398)
- Mycoplasmoides pneumoniae (strain ATCC 29342 / M129 / Subtype 1) (Mycoplasma pneumoniae): glf (P75499)

Literature: PMID:22505419, PMID:24096172, PMID:18245853, PMID:8576037, PMID:11448178, PMID:22294687, PMID:5419754

Enzyme classification: EC 5.4.99.9, UDP-galactopyranose mutase
Gene Ontology function: GO:0008767 UDP-galactopyranose mutase activity
Cross-references: EcoCyc GALPMUT-RXN; MetaCyc GALPMUT-RXN; KEGG R00505
Rhea entry RHEA:24132.
